Curated chemical-gene interactions, Comparative Toxicogenomics Database
Organism: Homo sapiens

The compound results in decreased expression of protein:
- CCL2, IL1B, IL6, TNF (PMID 19840533)
- VWF (PMID 12224817)

The compound results in decreased expression of protein alternative form:
- AGT (PMID 2549899)

The compound results in increased expression of protein alternative form:
- AGT (PMID 2549899)

The compound results in increased expression of protein:
- IL10 (PMID 19840533)

The compound results in decreased expression of protein modified form:
- KNG1 (PMID 11855668)

The compound results in increased activity of protein:
- REN (PMID 2549899)

The compound binds to protein:
- SFRP4 (PMID 25019556)

Interactions in context:
- ACE gene polymorphism affects the susceptibility to the compound (PMID 11007831)
- AGTR1 gene SNP affects the susceptibility to the compound (PMID 8952600)
- the compound inhibits the reaction [SLC15A1 protein results in increased uptake of glycylsarcosine] (PMID 18713951)

Effects on cell and tissue processes:
- [sodium arsenite affects amino acid metabolic process] which results in increased abundance of the compound, in Hep G2 Cells (PMID 38734222)
- [Nifedipine co-treated with the compound] results in decreased regulation of blood pressure, in Blood Vessels (PMID 8743523)
- [the compound co-treated with Indapamide] results in decreased regulation of blood pressure, in Cardiovascular System (PMID 16208150)
- the compound results in decreased regulation of blood pressure, in Cardiovascular System (PMID 11023935, 1395118, 19840533)
- the compound results in decreased regulation of blood pressure, in Blood Vessels (PMID 10923530, 12556657, 1838923)
- the compound results in decreased regulation of heart rate, in Cardiovascular System (PMID 1678965)
- the compound results in decreased regulation of organ growth, in Heart (PMID 2971473, 3225688)
- the compound results in increased renal sodium excretion, in Kidney, Urine (PMID 3225690)
- the compound results in increased vasodilation, in Arteries (PMID 1838923, 2971473, 3225688)
- the compound results in increased vasodilation, in Kidney, Blood Vessels (PMID 3225690)

Compound: Perindopril (MeSH D020913)
